Caption: The metabolic pathway of ellagitannins and ellagic acid to urolithins.
Paper: Absorption and Metabolism of Urolithin A and Ellagic Acid in Mice and Their Cytotoxicity in Human Colorectal Cancer Cells. I-Chen Lin, et al. Evid Based Complement Alternat Med. 2023;2023(3):8264716. PMC10497365, F1
Pathway figure: Metabolic pathway of ellagitannins and ellagic acid to urolithins
